A drug

Properties:
- Formula: C18H22O4
- Exact mass: 302.1518
- Mol weight: 302.36

Efficacy:
- Anti-inflammatory, Antineoplastic

Targets:
- EGFR
- IGF1

Pathways of the targets:
- MAPK signaling pathway (hsa04010)
- ErbB signaling pathway (hsa04012)
- Pathways in cancer (hsa05200)

This drug is Masoprocol (USAN/INN).
KEGG drug D04862
Also called: meso-Nordihydroguaiaretic acid; Actinex (TN)

Classification:
- Anatomical Therapeutic Chemical (ATC) classification > L ANTINEOPLASTIC AND IMMUNOMODULATING AGENTS > L01 ANTINEOPLASTIC AGENTS > L01X OTHER ANTINEOPLASTIC AGENTS > L01XX Other antineoplastic agents > L01XX10 Masoprocol
- Target-based classification of drugs > Protein kinases > Receptor tyrosine kinases (RTK) > EGFR family > EGFR
- Target-based classification of drugs > Cytokines and receptors > Cytokines > Growth factors (RTK-binding) > IGF1

Comment:
- ATC code: L01XX10

Cross-references:
- CAS: 27686-84-6
- PubChem: 47206636
- LigandBox: D04862
- NIKKAJI: J262.609H
